RHEA:62768: 4alpha-methyl-5alpha-cholest-7-en-3beta-ol + 6 Fe(II)-[cytochrome b5] + 3 O2 + 5 H(+) = 4alpha-carboxy-5alpha-cholest-7-en-3beta-ol + 6 Fe(III)-[cytochrome b5] + 4 H2O

Left side:
- 4alpha-methyl-5alpha-cholest-7-en-3beta-ol [4α-methyl-5α-cholest-7-en-3β-ol]: CHEBI:18378; formula C28H48O, charge 0; SMILES CC(C)CCC[C@@H](C)[C@H]1CC[C@H]2C3=CC[C@H]4[C@H](C)[C@@H](O)CC[C@]4(C)[C@H]3CC[C@]12C
- 6 x Fe(II)-[cytochrome b5]: GENERIC:10438; reactive part Fe(2+) (CHEBI:29033)
- 3 x O2 [dioxygen]: CHEBI:15379; formula O2, charge 0; SMILES O=O
- 5 x H(+) [hydron]: CHEBI:15378; formula H, charge 1; SMILES [H+]
Right side:
- 4alpha-carboxy-5alpha-cholest-7-en-3beta-ol [4α-carboxy-5α-cholest-7-en-3β-ol(1−)]: CHEBI:145943; formula C28H45O3, charge -1; SMILES CC(C)CCC[C@@H](C)[C@H]1CC[C@H]2C3=CC[C@H]4[C@H](C(=O)[O-])[C@@H](O)CC[C@]4(C)C3CC[C@]12C
- 6 x Fe(III)-[cytochrome b5]: GENERIC:10439; reactive part Fe(3+) (CHEBI:29034)
- 4 x H2O [water]: CHEBI:15377; formula H2O, charge 0; SMILES O
Reaction SMILES (left to right): [H][C@@]12CC[C@]([H])([C@H](C)CCCC(C)C)[C@@]1(C)CC[C@@]1([H])/C2=C\C[C@@]2([H])[C@H](C)[C@@H](O)CC[C@]12C.[Fe+2].[Fe+2].[Fe+2].[Fe+2].[Fe+2].[Fe+2].O=O.O=O.O=O.[H+].[H+].[H+].[H+].[H+]>>[H][C@@]12CC[C@]([H])([C@H](C)CCCC(C)C)[C@@]1(C)CCC1/C2=C\C[C@@]2([H])[C@H](C(=O)[O-])[C@@H](O)CC[C@]12C.[Fe+3].[Fe+3].[Fe+3].[Fe+3].[Fe+3].[Fe+3].[H]O[H].[H]O[H].[H]O[H].[H]O[H]
Status: approved, chemically balanced.
Cross-references: MetaCyc RXN-20440
Comment: Multi-step reaction: RHEA:62756 + RHEA:62760 + RHEA:62764

Enzymes curated in Swiss-Prot (6 proteins, 6 organisms):
- Homo sapiens (Human): MSMO1, Methylsterol monooxygenase 1 (Q15800; physiological direction left-to-right; experimental; PMID:21285510, PMID:28673550)
- Macaca fascicularis (Crab-eating macaque) (Cynomolgus monkey): MSMO1, Methylsterol monooxygenase 1 (Q4R4Q4; physiological direction left-to-right; by similarity)
- Mus musculus (Mouse): Msmo1, Methylsterol monooxygenase 1 (Q9CRA4; physiological direction left-to-right; by similarity)
- Pongo abelii (Sumatran orangutan) (Pongo pygmaeus abelii): MSMO1, Methylsterol monooxygenase 1 (Q5R574; physiological direction left-to-right; by similarity)
- Rattus norvegicus (Rat): Msmo1, Methylsterol monooxygenase 1 (O35532; physiological direction left-to-right; curator inference; PMID:7228857)
- Sus scrofa (Pig): MSMO1, Methylsterol monooxygenase 1 (Q6UGB2; physiological direction left-to-right; by similarity)

Literature: PMID:23583456, PMID:4398294, PMID:4387005
